Mitophagy in Viral Infection
The Role of Mitophagy in Viral Infection. Yuwan Li, et al. Cells. 2022 Feb;11(4):711. PMC8870278, F3

Molecular mechanism through which IAV regulates innate immunity via autophagy/mitophagy. IAV infection rapidly induces the host innate immune response through a variety of regulatory factors essential for pathogen clearance and host survival. PB1-F2 antagonizes innate immune responses by inducing mitophagy (as indicated by the red arrows). PB1-F2 completely translocates into the mitochondrial inner membrane space via Tom40 channels, which leads to a reduction in ΔΨm. The accumulation of PB1-F2 accelerates mitochondrial fission, and the decrease in ΔΨm inhibits the RIG-I signaling pathway and NLRP3 activation. In addition, PB1-F2 functions as an autophagy receptor protein and simultaneously interacts with LC3 and TUFM domain I to mediate mitophagy. PB1-F2 inhibits mitophagy-dependent type I IFN production by negotiating the sequestration of mitochondria (including MAVs) into autophagosomes. Unlike PB1-F2 proteins, the M2 protein antagonizes the autophagy process to enhance host antiviral innate immune responses. The M2 protein anchors to mitochondria, promotes mitochondrial fusion and increases the mitochondrial number. M2 induces PI3K–Akt–mTOR-dependent autophagosome formation but inhibits autolysosome formation. Furthermore, M2 increases ROS-dependent MAV aggregate formation through a mechanism dependent on its ion channel activity. Additionally, the M2 antagonist blocks the autophagy process of the interaction of MAVs with ATG5 or LC3 and, thereby reduces ATG5–MAV and LC3–MAV complex formation and decreases the degradation of MAV aggregates (as indicated by the black arrows).

Text mining of the figure suggests these Homo sapiens genes: TUFM, NLRP3, MAVS, ATG5
Text mining of the figure suggests these Mus musculus genes: Tufm, Nlrp3, Mavs, wal, Atg5
